Trastuzumab Mechanism of Action; 20 Years of Research to Unravel a Dilemma
Trastuzumab Mechanism of Action; 20 Years of Research to Unravel a Dilemma. Hamid Maadi, et al. Cancers (Basel). 2021 Jul;13(14):3540. PMC8303665, F2

HER2-mediated downstream signaling pathway. (1) HER2-mediated activation of MAPK signaling pathway. Upon homodimerization of HER2 receptors, these receptors are phosphorylated at different phosphorylation sites. Phosphorylation of HER2 provides binding sites for Grb-2 proteins which bind to SOS with GEF activity. SOS then activates RAS by replacing the GDP with GTP. The activated RAS phosphorylates Raf, and Raf phosphorylates MEK. Finally, ERK is phosphorylated and activated by MEK which enables this protein to enter the nucleus and activate the transcription of genes involved in various cellular processes. (2) HER2-mediated activation of PI3K/AKT signaling pathway: upon the binding of HER3-specific ligands, such as heregulin (HRG) to HER3, the HER2-HER3 heterodimers are formed and HER2 phosphorylates HER3 at different tyrosine residues. The phosphorylated HER3 provides docking sites for p85 subunit of PI3K. The fully activated PI3K complex is generated by binding of p110 subunit of PI3K to p85 which is able to produce PIP3 via phosphorylating the PIP2. AKT binds to PIP3 and is phosphorylated by PDK1 and mTORC2. Phosphorylation of AKT at both threonine and serin phosphorylation sites significantly increases its catalytic activity which regulates the function of various proteins involved in several cellular processes. (3) HER2-mediated inhibition of PTEN activity: SRC binds to HER2 receptors and inhibits the activity of PTEN via mediating the phosphorylation of this enzyme. As a phosphatase, PTEN dephosphorylates PIP3 and therefore inhibits the binding of AKT to PIP3.

Text mining of the figure suggests these Homo sapiens genes: SRC, PTEN, GRB2, EGFR
